KLHL28 (kelch-like 28 (Drosophila))
Signalling relations curated in SPIKE. Organism: Homo sapiens.

Upstream: MYC inhibits (-) KLHL28 by transcription regulation. MYC putative target genes [Zeller 2006, PMID 17093053]